MNXR119631: asperlicin C monooxygenase

Reaction: asperlicin C (MNXM1100885) + NAD(P)H (MNXM162231) + O2 (MNXM735438) = NAD(P) (MNXM137) + asperlicin E (MNXM729211) + H2O (WATER)
Not balanced or not checked.
Compounds:
- asperlicin C (MNXM1100885; chebi:90904), C25H18N4O2, charge 0, SMILES O=C1N[C@@H](CC2=CNC3=CC=CC=C23)C2=NC3=CC=CC=C3C(=O)N2C2=CC=CC=C12
- NAD(P)H (MNXM162231; metacycM:NADH-P-OR-NOP), C21H26N7O14P2*, charge -2, SMILES [*]O[C@@H]1[C@H](O)[C@@H](COP(=O)([O-])OP(=O)([O-])OC[C@H]2O[C@@H](N3C=CCC(C(N)=O)=C3)[C@H](O)[C@@H]2O)O[C@H]1N1C=NC2=C1N=CN=C2N
- O2 (MNXM735438; chebi:15379), O2, charge 0, SMILES O=O
- NAD(P) (MNXM137; metacycM:NAD-P-OR-NOP), C21H25N7O14P2*, charge -1, SMILES [*]O[C@@H]1[C@H](O)[C@@H](COP(=O)([O-])OP(=O)([O-])OC[C@H]2O[C@@H]([N+]3=CC=CC(C(N)=O)=C3)[C@H](O)[C@@H]2O)O[C@H]1N1C=NC2=C(N)N=CN=C21
- asperlicin E (MNXM729211; metacycM:CPD-17023), C25H18N4O3, charge 0, SMILES O=C1C2=CC=CC=C2N=C2[C@@H]3C[C@]4(O)C5=CC=CC=C5NC4N3C(=O)C3=CC=CC=C3N12
- H2O (WATER; mnx:WATER), H2O, charge 0, SMILES [H]O[H]
EC numbers: 1.14.13.216 (asperlicin C monooxygenase)

The same reaction in each source database:
- MetaCyc RXN-15799: asperlicin C + NAD(P)H + H+ + dioxygen => asperlicin E + NAD(P)+ + H2O
- ModelSEED rxn48078: O2 + H+ + NADH-P-OR-NOP + (7S)-7-(1H-Indol-3-ylmethyl)-6,7-dihydroquinazolino[3,2-a][1,4]benzodiazepine-5,13-dione = H2O + NAD-P-OR-NOP + (12aR,17bS,18aS)-17b-Hydroxy-13,17b,18,18a-tetrahydro-11H-indolo[3',2':4,5]pyrrolo[2,1-c]quinazolino[3,2-a][1,4]benzodiazepine-5,11(12aH)-dione
